Altered, Visual function leads to Decrease, Population growth rate
Key event relationship 2143, AOP-Wiki
Upstream event: Altered, Visual function
Downstream event: Decrease, Population growth rate

Taxa (evidence): fish

Part of:
- Inhibition of retinaldehyde dehydrogenase leads to population decline (AOP 297)